Organism: Pectobacterium carotovorum subsp. carotovorum (strain PC1)

Sub-pathway: (R)-pantoate from 3-methyl-2-oxobutanoate
Step 1 of 2: 3-methyl-2-oxobutanoate hydroxymethyltransferase, gene panB (PC1_3118), UniProt C6DC47, EC 2.1.2.11
  (6R)-5,10-methylene-5,6,7,8-tetrahydrofolate + 3-methyl-2-oxobutanoate + H2O = 2-dehydropantoate + (6S)-5,6,7,8-tetrahydrofolate [RHEA:11824]
  Cofactors: Mg(2+)
  Location: Cytoplasm
  Evidence for the pathway: by sequence model

Sub-pathway: beta-alanine from L-aspartate
Step 1 of 1: Aspartate 1-decarboxylase, gene panD (PC1_3120), UniProt C6DC49, EC 4.1.1.11
  L-aspartate + H(+) = beta-alanine + CO2 [RHEA:19497]
  Cofactors: pyruvate
  Location: Cytoplasm
  Evidence for the pathway: by sequence model

Sub-pathway: (R)-pantothenate from (R)-pantoate and beta-alanine
Step 1 of 1: Pantothenate synthetase, gene panC (PC1_3119), UniProt C6DC48, EC 6.3.2.1
  (R)-pantoate + beta-alanine + ATP = (R)-pantothenate + AMP + diphosphate + H(+) [RHEA:10912]
  Location: Cytoplasm
  Evidence for the pathway: by sequence model

Pathway: (R)-pantothenate biosynthesis (cofactor biosynthesis) in Pectobacterium carotovorum subsp. carotovorum (strain PC1).
